MNXR111204: myo-inositol-hexakisphosphate 5-phosphohydrolase

Reaction: 1D-myo-inositol hexakisphosphate + H2O = 1D-myo-inositol 1,2,3,4,6-pentakisphosphate + phosphate
Mass and charge balanced.
Compounds:
- 1D-myo-inositol hexakisphosphate (MNXM1364235; chebi:58130), C6H6O24P6, charge -12, SMILES O=P([O-])([O-])O[C@H]1[C@H](OP(=O)([O-])[O-])[C@@H](OP(=O)([O-])[O-])[C@H](OP(=O)([O-])[O-])[C@@H](OP(=O)([O-])[O-])[C@H]1OP(=O)([O-])[O-]
- H2O (WATER; mnx:WATER), H2O, charge 0, SMILES [H]O[H]
- 1D-myo-inositol 1,2,3,4,6-pentakisphosphate (MNXM145881; chebi:57257), C6H7O21P5, charge -10, SMILES O=P([O-])([O-])O[C@H]1[C@@H](OP(=O)([O-])[O-])[C@H](OP(=O)([O-])[O-])[C@@H](O)[C@H](OP(=O)([O-])[O-])[C@H]1OP(=O)([O-])[O-]
- phosphate (MNXM9; chebi:43474), HO4P, charge -2, SMILES [H]OP(=O)([O-])[O-]
EC numbers: 3.1.3.62 (multiple inositol-polyphosphate phosphatase); 3.1.3.72 (5-phytase)

The same reaction in each source database:
- KEGG R07583 (myo-inositol-hexakisphosphate 5-phosphohydrolase): Phytic acid + H2O <=> 1L-myo-Inositol 1,2,3,4,6-pentakisphosphate + Orthophosphate
- MetaCyc 3.1.3.72-RXN: phytate + H2O => 1D-myo-inositol (1,2,3,4,6)-pentakisphosphate + phosphate
- Rhea 13001: 1D-myo-inositol hexakisphosphate + H2O = 1D-myo-inositol 1,2,3,4,6-pentakisphosphate + phosphate
- ModelSEED rxn07414 (myo-inositol-hexakisphosphate 5-phosphohydrolase; 5-phytase; R07583): H2O + Phytate = Phosphate + myo-Inositol 1,2,3,4,6-pentakisphosphate
- ModelSEED rxn21241 (RXN-10941.r; 5-phytase; myo-inositol-hexakisphosphate 5-phosphohydrolase): H2O + Phytate = Phosphate + myo-Inositol 1,2,3,4,6-pentakisphosphate
